Curated chemical-gene interactions, Comparative Toxicogenomics Database
Organism: Homo sapiens

The compound results in increased expression of mRNA:
- CDKN1A, CRYAB, DDIT3, DNAJA1, DNAJB4, GADD45A, GDF15, GSR, HMOX1, HSP90AA2P, HSP90AB1, HSPA1A, HSPA1L, HSPA2, HSPA4, HSPA5, HSPA6, HSPA8, HSPB1, HSPD1, HSPH1, PTGS1, SOD1 (PMID 22321511)
- ATF3, MT1M (PMID 32661532)

The compound results in decreased expression of mRNA:
- BCL2L1, CCL3, CCL4, CCND1, CYP1A1, CYP2E1, IL1A, IL1B, NFKB1, TP53, XRCC2 (PMID 22321511)

The compound results in increased expression of protein:
- BAX, HMOX1, HSPA1A, HSPA6, MCL1, PMAIP1 (PMID 22321511)

The compound results in decreased expression of protein:
- BCL2, MCL1, TP53 (PMID 22321511)
- FOXM1 (PMID 22761781)

The compound results in increased phosphorylation of protein:
- MAPK1, MAPK3 (PMID 22761781)

The compound results in increased expression of protein modified form:
- EIF2S1 (PMID 22321511)

The compound affects the expression of protein modified form:
- PRDX3 (PMID 22761781)

Interactions in context:
- Acetylcysteine inhibits the reaction [the compound results in decreased expression of FOXM1 protein] (PMID 22761781)
- the compound inhibits the reaction [GSTP1 protein results in increased metabolism of 1-chloro-2,4-dinitrobenzene-glutathione conjugate] (PMID 23769903)
- MTF1 protein affects the reaction [the compound results in increased expression of HMOX1 mRNA] (PMID 32661532)
- Acetylcysteine inhibits the reaction [the compound results in increased phosphorylation of MAPK1 protein] (PMID 22761781)
- Acetylcysteine inhibits the reaction [the compound results in increased phosphorylation of MAPK3 protein] (PMID 22761781)
- MTF1 protein affects the reaction [the compound results in increased expression of MT1M mRNA] (PMID 32661532)
- Acetylcysteine inhibits the reaction [the compound affects the expression of PRDX3 protein modified form] (PMID 22761781)
- Gentian Violet promotes the reaction [the compound affects the expression of PRDX3 protein modified form] (PMID 22761781)

Effects on cell and tissue processes:
- [Bortezomib co-treated with the compound] results in increased apoptotic process, in Cell Line, Tumor (PMID 21365012)
- [Bortezomib co-treated with the compound] results in decreased cell population proliferation, in Cell Line, Tumor (PMID 21365012)
- the compound affects cellular response to heat, in Skin, Epithelial Cells, Cell Line, Tumor (PMID 22321511)
- the compound affects cellular response to heat, in B-Lymphocytes, Cell Line, Tumor (PMID 22321511)
- the compound affects cellular response to oxidative stress, in Skin, Epithelial Cells, Cell Line, Tumor (PMID 22321511)
- the compound affects cellular zinc ion homeostasis, in MCF-7 Cells (PMID 32661532)
- Acetylcysteine inhibits the reaction [the compound affects positive regulation of apoptotic process], in B-Lymphocytes, Cell Line, Tumor (PMID 22321511)
- Antioxidants inhibits the reaction [the compound affects positive regulation of apoptotic process], in Skin, Epithelial Cells, Cell Line, Tumor (PMID 22321511)
- the compound affects positive regulation of apoptotic process, in Skin, Epithelial Cells, Cell Line, Tumor (PMID 22321511)
- the compound affects positive regulation of apoptotic process, in B-Lymphocytes, Cell Line, Tumor (PMID 22321511)
- the compound affects protein ubiquitination, in Skin, Epithelial Cells, Cell Line, Tumor (PMID 22321511)
- the compound affects reactive oxygen species metabolic process, in MCF-7 Cells (PMID 32661532)
- [the compound affects reactive oxygen species metabolic process] which results in decreased abundance of Reactive Oxygen Species, in MCF-7 Cells (PMID 32661532)
- the compound affects response to endoplasmic reticulum stress, in Skin, Epithelial Cells, Cell Line, Tumor (PMID 22321511)

Compound: Thiostrepton (MeSH D013883)
